Pathway figure: PE intoxication pathway
Paper: A guide to taming a toxin: recombinant immunotoxins constructed from Pseudomonas exotoxin A for the treatment of cancer. John E. Weldon, et al. FEBS J. ;278(23):4683-4700. PMC3179548, Fig. 2
Possible Homo sapiens genes, matched automatically to the figure's text: FURIN, LRP1, LRP1B, CD22, EEF2

Caption: PE intoxication pathway. Native PE can be divided into two fragments with functions of receptor binding (B) and catalytic activity (A). After secretion into the extracellular environment, PE is cleaved by a carboxypeptidase (1) to remove the C-terminal lysine residue and expose the ER localization signal (REDL). The B fragment subsequently recognizes its cell-surface receptor, LRP1 or LRP1B (2), and is internalized via receptor-mediated endocytosis in clathrin-coated pits (3). Within the endocytic pathway, PE encounters the endoprotease furin, which cleaves at a site in domain II and separates the polypeptide backbone between the A and B fragments (4). A disulfide bond preserves a covalent linkage between the two fragments. While in the endocytic pathway, PE can either follow a productive trafficking route to the Golgi (5b) or continue to the lysosome for terminal degradation (5a). In the Golgi, PE encounters KDEL receptors that recognize the REDL C-terminal signal and transport PE to the ER in a retrograde manner (6). At an undetermined point in the pathway, possibly by PDI in the ER, the disulfide bond connecting the A and B fragments is reduced and the two fragments separate (7). The A fragment is subsequently transported into the cytosol (8), possibly by exploiting the ERAD pathway through the Sec61 translocon. In the cytosol PE transfers an ADP-ribosyl (ADPr) group from NAD+ to the diphthamide residue of eEF2 (9). This halts protein synthesis (10) and ultimately leads to apoptotic cell death (11). RITs based on PE (I) target tumor-associated cell surface receptors for internalization (II), and are generally thought to undergo an intoxication pathway similar to that of PE (III).
